Reaction: Coniferyl alcohol + N,N-Dimethyl-4-nitrosoaniline <-> Coniferaldehyde + 4-(Hydroxylamino)-N,N-dimethylaniline (SABIO-RK)

Rhodococcus erythropolis: NDMA-dependent alcohol dehydrogenase (EC 1.1.99.36), P81747. Source: Nicotinoprotein (NADH-containing) alcohol dehydrogenase from Rhodococcus erythropolis DSM 1069: an efficient catalyst for coenzyme-independent oxidation of a broad spectrum of alcohols and the interconversion of alcohols and aldehydes (PMID 10784035).
  Coniferyl alcohol + N,N-Dimethyl-4-nitrosoaniline => 4-(Hydroxylamino)-N,N-dimethylaniline + Coniferaldehyde; rate law Allosteric feedback inhibition; pH 7, 20 °C; Vmax/Km(Coniferyl alcohol) 2800 s^-1 g^-1, Km(Coniferyl alcohol) 1.5e-06 M, concentration(Coniferyl alcohol) 1e-06 to 0.2 M, Vmax 1.533e-05 mol s^-1 g^-1, concentration(N,N-Dimethyl-4-nitrosoaniline) 2.8e-05 M, Ki(Coniferyl alcohol) 0.0043 M